Relations of Homo sapiens CCDC188 in Comparative Toxicogenomics Database, through Pathway Commons

CCDC188 is affected by aristolochic acid A [PMID 33212167]; niclosamide [PMID 36318118].